# ZNF852
Organism: Homo sapiens
Identifier: Q6ZMS4
Protein name: Zinc finger protein 852

Regulation collected from pathway and interaction resources:
1. FOXP3 (Forkhead box protein P3) regulates transcription of ZNF852 [HTRIdb; PMID 20554955]

Intercellular roles and location: intracellular